Organism: Bos taurus
Source: CORUM
Purification: anti bait coimmunoprecipitation
Reference: PMID 12824281

Subunits (2):
- VEGFA (vascular endothelial growth factor A): Vascular endothelial growth factor A
- KDR (kinase insert domain receptor): Tyrosine kinase receptor

Complex: VEGFA-VEGFR2 complex
Functions: transmembrane receptor protein tyrosine kinase signaling pathway; angiogenesis
